Organism: Homo sapiens

Regulation collected from pathway and interaction resources:
MAPK14 (Mitogen-activated protein kinase 14) activates [this gene product] [BioGRID, HINT, HPRD, IntAct, Lit-BM-17, PhosphoSite, SIGNOR, SPIKE, dbPTM, iPTMnet; PMID 17380123, 18624398, 20473270]
MAPK11 (Mitogen-activated protein kinase 11) acts on [this gene product] [HPRD, dbPTM; PMID 17380123]
AR (Androgen receptor) regulates transcription of [this gene product] [HTRIdb; PMID 20610535]
Phosphorylation at Thr103 by MAPK11 [HPRD, KEA, PhosphoSite, SIGNOR, dbPTM; PMID 17380123]; MAPK14 [HPRD, KEA, PhosphoSite, SIGNOR, dbPTM; PMID 17380123]
Binding partners, no direction known: ACTL6A [HINT, SPIKE; PMID 15647280, 16230350, 33961781, 17145710]; ACTR6 [HINT, IntAct, SPIKE; PMID 15647280, 16230350, 20473270, 33961781, 38331872, 17145710]; CSNK2B [HPRD, SPIKE; PMID 14667819, 16713569]; DMAP1 [HINT, SPIKE; PMID 15647280, 16230350, 33961781, 17145710]; H2AZ1 [HINT, IntAct; PMID 20473270, 33961781, 35271311]; RUVBL1 [HINT, SPIKE; PMID 15647280, 16230350, 33961781, 35271311, 38331872, 17145710]; RUVBL2 [HINT, SPIKE; PMID 15647280, 16230350, 33961781, 35271311, 38331872, 17145710]; VPS72 [HINT, SPIKE; PMID 15647280, 16230350, 33961781, 17145710]; YEATS4 [HINT, SPIKE; PMID 15647280, 16230350, 26496610, 33961781, 17145710]

Intercellular roles and location: intracellular

Target: ZNHIT1
Identifier: O43257
Protein name: Zinc finger HIT domain-containing protein 1